# Peginterferon alfa-2a (USAN/INN)
KEGG drug D02747
Also called: Peginterferon alfa-2a (genetical recombination) (JAN); Pegasys (TN)

Properties:
  Formula: C10H17N2O5R(C2H4O)n(C2H4O)n
  Type: Peptide
  Sequence: CDLPQTHSLG SRRTLMLLAQ MRKISLFSCL KDRHDFGFPQ EEFGNQFQKA ETIPVLHEMI QQIFNLFSTK DSSAAWDETL LDKFYTELYQ QLNDLEACVI QGVGVTETPL MKEDSILAVR KYFQRITLYL KEKKYSPCAW EVVRAEIMRS FSLSTNLQES LRSKE (Disulfide bridge: 1-98, 29-138; Pegylation site: 31, 121, 131, 134)

Efficacy:
  Antiviral, Biological response modifier

Diseases:
  Chronic hepatitis C
  Chronic hepatitis B

Targets:
  IFNAR1
  IFNAR2

Pathways of the targets:
  Cytokine-cytokine receptor interaction (hsa04060)
  Toll-like receptor signaling pathway (hsa04620)
  JAK-STAT signaling pathway (hsa04630)
  Natural killer cell mediated cytotoxicity (hsa04650)
  Hepatitis C (hsa05160)
  Hepatitis B (hsa05161)

Class:
  Immunological agent
  DG01752  Interferone

Classification:
  Anatomical Therapeutic Chemical (ATC) classification > L ANTINEOPLASTIC AND IMMUNOMODULATING AGENTS > L03 IMMUNOSTIMULANTS > L03A IMMUNOSTIMULANTS > L03AB Interferons > L03AB11 Peginterferon alfa-2a
  USP drug classification > Immunological Agents > Immunostimulants > Interferons > Peginterferon Alfa-2a
  Therapeutic category of drugs in Japan > 6  Agents against pathologic organisms and parasites > 63  Biological preparations > 639  Miscellaneous > 6399  Others
  Drug groups > Immunological agent > DG01752  Interferone
  Target-based classification of drugs > Signaling molecules and receptors > Cytokine receptors > Interferon receptors > IFNAR1
  Target-based classification of drugs > Signaling molecules and receptors > Cytokine receptors > Interferon receptors > IFNAR2
  Antimicrobials > Antivirals > Entry, fusion or uncoating inhibitor > Interferon
  New drug approvals in Europe [br08329.html] > European public assessment reports (EPAR) authorised medicine
  New drug approvals in Japan [br08318.html] > Drugs with new active ingredients

Comment:
  R: Interferon alfa-2a
  Treatment of hepatitis C
  Therapeutic category: 6399
  ATC code: L03AB11
  Product: D02747<JP/US>

Cross-references:
  CAS: 198153-51-4
  PubChem: 47205819
